Pathway figure: Carbon monoxide controls metabolic homeostasis via the PERK-eIF2Alpha-ATF4-FGF21, SENS2, and REDD1 pathway
Paper: Similarities and Distinctions in the Effects of Metformin and Carbon Monoxide in Immunometabolism. Jeongmin Park, et al. Mol Cells. 2019 Apr;42(4):292-300. PMC6530647, Fig. 4
Candidate Homo sapiens genes, from OCR of the figure and alias matching: EIF2A, ATF4, FGF21, SESN2

Caption: Carbon monoxide controls metabolic homeostasis via the PERK-eIF2α-ATF4-FGF21, SENS2, and REDD1 pathway. See the text for more details.
